Tail-anchored proteins and the GET pathway

Organism: Plasmodium falciparum 3D7
Source: Malaria Parasite Metabolic Pathways (MPMP)

Proteins in the map:
- Get2: PF3D7_0215600 (golgi to er traffic protein 2 Get2)
- Get3: PF3D7_0415000 (ATPase get3, putative, Get3)
- Get4: PF3D7_1438600 (Golgi to ER traffic protein 4, Get4)
- Get5: PF3D7_1313000 (ubiquitin-like protein nedd8 Get5)

Category: Physiology > Intracellular traffic
